AKT/PKB Signaling: Navigating the Network
AKT/PKB Signaling: Navigating the Network. Brendan D. Manning, et al. Cell. ;169(3):381-405. PMC5546324, F5a

A. Schematic of the TSC complex components, their regions of association (dashed lines), and Akt phosphorylation sites on TSC2. Conserved domains of unknown function and GAP, coiled-coil, and TBC domains of the components are shown. B. Model of signal integration by growth factors and amino acids for regulation of mTORC1. The Rag heterodimer interacts with the Ragulator and V-ATPase at the lysosomal surface, and amino acids promote mTORC1 binding to this complex. The TSC complex maintains Rheb in the GDP-bound state. Growth factor-stimulated Akt phosphorylates TSC2, resulting in dissociation from the lysosomal surface, allowing Rheb to become GTP loaded and activate mTORC1. C. The PI3K-mTOR signaling pathway, depicting downstream functions and feedback regulation.

Automatic matches of the figure's words to Homo sapiens gene names (unchecked): TBC1D1, MTOR, AKT3, RPTOR, RRAGA, AKT1, RHEB, RASA1, TBC1D7, MLST8, TSC2, COIL, TSC1, AKT2
